# Triacylglycerol
KEGG compound C00422
Also called: Triglyceride

Properties
  Formula: C6H5O6R3

Reactions
  Glycerol + Fatty acid <=> Triacylglycerol (R01350, EC 3.1.1.34)
  Triacylglycerol + H2O <=> Diacylglycerol + Carboxylate (R01369, EC 3.1.1.3, 3.1.1.34)
  Triacylglycerol + H2O <=> 1,2-Diacyl-sn-glycerol + Fatty acid (R02250, EC 3.1.1.3)
  Triacylglycerol + CoA <=> 1,2-Diacyl-sn-glycerol + Acyl-CoA (R02251, EC 2.3.1.20)
  2,3-Dehydroacyl-CoA + 1,2-Diacyl-sn-glycerol <=> CoA + Triacylglycerol (R02694, EC 2.3.1.20)
  Triacylglycerol + 3beta-Hydroxysteroid <=> Diacylglycerol + 3beta-Hydroxysteroid ester (R04055, EC 2.3.1.77)
  Phospholipid + 1,2-Diacyl-sn-glycerol <=> Lysophospholipid + Triacylglycerol (R05333, EC 2.3.1.158)

Pathways
  Glycerolipid metabolism (map00561)
  Metabolic pathways (map01100)
  Biosynthesis of secondary metabolites (map01110)
  Thermogenesis (map04714)
  Regulation of lipolysis in adipocytes (map04923)
  Insulin resistance (map04931)
  Fat digestion and absorption (map04975)
  Vitamin digestion and absorption (map04977)
  Cholesterol metabolism (map04979)
  Lipid and atherosclerosis (map05417)

Modules
  Triacylglycerol biosynthesis (M00089)
  Acylglycerol degradation (M00098)

Classification
  Compounds with biological roles > Lipids > Fats > Acylglycerols
  Lipids > GL  Glycerolipids > GL03 Triradylglycerols > GL0301 Triacylglycerols

Comment
  Generic compound in reaction hierarchy

Cross-references
  PubChem: 3712
  ChEBI: 17855
